L-phenylalanine degradation V (MetaCyc pathway)

3 reactions in ModelSEED biochemistry, ordered through shared intermediates.

1. NAD + FORMYL-THF-GLU-N <=> NADH + H+ + 10-FORMYL-DIHYDROFOLATE-GLU-N
  unnamed reaction, rxn41879
2. O2 + L-Phenylalanine + FORMYL-THF-GLU-N <=> L-Tyrosine + CPD-14931
  unnamed reaction, rxn43606
3. CPD-14931 <=> H2O + 10-FORMYL-DIHYDROFOLATE-GLU-N
  unnamed reaction, rxn45995; EC 4.2.1.96

Classes: L-phenylalanine Degradation; Proteinogenic Amino Acid Degradation; Amino Acid Degradation; Degradation/Utilization/Assimilation